# dipeptide transport system substrate-binding protein
KEGG ortholog K12368
Symbol: dppA

## Pathways
* ABC transporters (map02010)
* Bacterial chemotaxis (map02030)

## Functional classification
* KEGG Orthology (KO) > Brite Hierarchies > Protein families: signaling and cellular processes > Transporters
* Transporters > ABC transporters, prokaryotic type > Peptide and nickel transporters > Dipeptide transporter

## Genes in model organisms
* Escherichia coli K-12 MG1655: dppA
* Pseudomonas aeruginosa PAO1: PA4496, PA4497, PA4500, PA4502, PA5317

## Cross-references
* COG: COG0747
* TC: 3.A.1.5

## References
* Letoffe S et al. The housekeeping dipeptide permease is the Escherichia coli heme transporter and functions with two optional peptide binding proteins. Proc Natl Acad Sci U S A 103:12891-6 (2006) doi:10.1073/pnas.0605440103
* Monnet V. Bacterial oligopeptide-binding proteins. Cell Mol Life Sci 60:2100-14 (2003) doi:10.1007/s00018-003-3054-3
